Organism: Bos taurus
Type: enzyme
General function: Lipid transport and metabolism

## Associated metabolites
FAD

Protein: ACOX3 protein (gene ACOX3, UniProt A4IFA4, BMDBP02113)